SF1 (Homo sapiens): relations recorded in PhosphoSitePlus

SF1 has its phosphorylation controlled by UHMK1 [PMID 15302935, 15570572, 16420481, 16964243, 17287340, 18212344 and 51 more].